# interleukin 1 receptor type II
KEGG ortholog K04387
Symbol: IL1R2, CD121b

Pathways
Cytokine-cytokine receptor interaction (map04060)
Hematopoietic cell lineage (map04640)
Amoebiasis (map05146)
Human T-cell leukemia virus 1 infection (map05166)
Transcriptional misregulation in cancer (map05202)
Prostate cancer (map05215)
Fluid shear stress and atherosclerosis (map05418)

Functional classification
KEGG Orthology (KO) > Brite Hierarchies > Protein families: signaling and cellular processes > Cytokine receptors
KEGG Orthology (KO) > Brite Hierarchies > Protein families: signaling and cellular processes > CD molecules
Cytokine receptors > Interleukin receptor families > IL1 receptor family
CD molecules > Proteins

Genes in model organisms
Homo sapiens (human): IL1R2
Mus musculus (house mouse): Il1r2
Rattus norvegicus (rat): Il1r2

Cross-references
GO: 0004910

References
McMahan CJ et al. A novel IL-1 receptor, cloned from B cells by mammalian expression, is expressed in many cell types. EMBO J 10:2821-32 (1991) PMID:1833184
Lang D et al. The type II IL-1 receptor interacts with the IL-1 receptor accessory protein: a novel mechanism of regulation of IL-1 responsiveness. J Immunol 161:6871-7 (1998) PMID:9862719
